# NPC2, Npc2p (Saccharomyces cerevisiae S288c)

Lipid-related gene in the LIPID MAPS Proteome Database (LMP007261). Gene ID 851514. UniProt Q12408.

Synonyms: -
Function: Catalyzes the intermembrane transfer of phosphatidylglycerol and phosphatidylinositol
Function: Catalyzes the intermembrane transfer of phosphatidylglycerol and phosphatidylinositol. {ECO:0000250}.
Similarity: Belongs to the NPC2 family
Similarity: Belongs to the NPC2 family. {ECO:0000305}.
Subcellular Location: Vacuole .
Subcellular Location: Vacuole {ECO:0000269 PubMed:14562095}.
Subunit: Monomer
Subunit: Monomer. {ECO:0000250}.
GO process: intracellular sterol transport (IGI)
GO component: fungal-type vacuole lumen (IDA)
Domains: Immunoglobulin E-set; MD-2-related lipid-recognition domain